Pathway figure: Glycogen Synthase Kinase-3: A Focal Point for Advancing Pathogenic Inflammation in Depression
Paper: Glycogen Synthase Kinase-3: A Focal Point for Advancing Pathogenic Inflammation in Depression. Ryan T. McCallum, et al. Cells. 2021 Sep;10(9):2270. PMC8470361, F1
Automatic matches of the figure's words to Homo sapiens gene names (unchecked): TLR4, STAT3, BDNF

Caption: Multifaceted involvement of GSK-3 in promoting MDD neuropathology. Several bidirectional signaling pathways work cooperatively to elevate GSK-3 activity in MDD. Such processes, initiating from the DAMP-mediated activation of the TLR4, include the heightened production of inflammatory cytokines from NF-κB and STAT3 with subsequent suppression of anti-inflammatory cytokines and antioxidant factors from Nrf2 and CREB. Imbalanced cytokine production results in modified cellular differentiation of T helper cells into pro-inflammatory Th1 and Th17 cell variants, with synchronous reductions to the proliferation of Th2 cells and Tregs. Inflammatory cytokines TNF-α, IL-6, IL-1β, and IFN-γ stimulate IDO to metabolize TRP into KYN which is further metabolized into QUIN and KYNA. Downstream effects of IDO activation include reduced 5-HT and α7nAChR signaling, and enhanced NMDA and IFN-γ signaling, collectively inhibiting PI3K and Akt, and disinhibiting GSK-3, which subsequently inhibits the action of insulin. Positive regulation (red arrows) and negative regulation (blue arrows) of each pathway and/or process are shown. Changes in the overall activity of these pathways compared to normal conditions are represented by the solid arrows (increased activity) and dotted arrows (decreased activity). α7nAChR, α7 nicotinic acetylcholine receptor; BDNF, brain-derived neurotrophic factor; CREB, cAMP-response element binding protein; DAMP, danger-associated molecular patterns; GSK-3, glycogen synthase kinase 3; IDO, indoleamine 2,3-dioxygenase; IFN-γ, interferon gamma; IL-1β, interleukin 1 beta; IL-4, interleukin 4; IL-6, interleukin 6; IL-10, interleukin 10; IL-12, interleukin 12; IL-17, interleukin 17; KYN, kynurenine; KYNA, kynurenic acid; MAO-A/B, monoamine-degrading enzyme A/B; NF-κB, nuclear factor kappa B; NMDA, N-methyl-D-aspartic acid; NRF2, nuclear factor-erythroid factor 2-related factor 2; PI3K, phosphoinositide 3-kinase; QUIN, quinolinic acid; STAT3, signal transducer and activation of transcription 3; Th1, T helper cell type 1; Th17, T helper cell type 17; Th2, T helper cell type 2; TLR4, toll-like receptor 4; TNF-α, tumor necrosis factor alpha; TNF- β, tumor necrosis factor beta; Treg, regulatory T cell; TRP, tryptophan; 5-HT, serotonin. Figure created with BioRender.com.
